Regulon: Fur regulon
Species: Salmonella enterica subsp. enterica serovar Typhimurium str. 14028S
Database: CollecTF
Regulator gene: Q7CQY3

Activated targets (8):
- STM14_1997: site GAAATAGATATAATTTAT at NC_016856.1:1755835-1755852, Beta-gal reporter assay, DNA-array expression analysis, Motif-discovery, PSSM site search, PMID 22017966
- STM14_2693: site AAATTGAGAATAGTTATT at NC_016856.1:2332761-2332778, Beta-gal reporter assay, DNA-array expression analysis, Motif-discovery, PSSM site search, PMID 22017966
- STM14_3015: site ATAATGCCCATCGTTTCC at NC_016856.1:2618855-2618872, Beta-gal reporter assay, DNA-array expression analysis, Motif-discovery, PSSM site search, PMID 22017966
- STM14_3016: site AAACTGATAAACATTGCC at NC_016856.1:2620123-2620140, Beta-gal reporter assay, DNA-array expression analysis, Motif-discovery, PSSM site search, PMID 22017966
- STM14_4330: site CTGATGCTCATCATTATT at NC_016856.1:3787003-3787020, Beta-gal reporter assay, DNA-array expression analysis, Motif-discovery, PSSM site search, PMID 22017966
- STM14_4449: site ATAAACATTATAATTATA at NC_016856.1:3893982-3893999, Beta-gal reporter assay, DNA-array expression analysis, Motif-discovery, PSSM site search, PMID 22017966
- STM14_5201: site CAAATAACAACAATTTAA at NC_016856.1:4583694-4583711, Beta-gal reporter assay, DNA-array expression analysis, Motif-discovery, PSSM site search, PMID 22017966
- STM14_5202: site AAAGTAAAAATCATTGGC at NC_016856.1:4585234-4585251, Beta-gal reporter assay, DNA-array expression analysis, Motif-discovery, PSSM site search, PMID 22017966

Repressed targets (18):
- STM14_0481: site GTAATGCAAAGCATAAAA at NC_016856.1:462373-462390, Beta-gal reporter assay, DNA-array expression analysis, Motif-discovery, PSSM site search, PMID 22017966
- STM14_0492: site GAAACGGTAAAAATTACC at NC_016856.1:469780-469797, Beta-gal reporter assay, DNA-array expression analysis, Motif-discovery, PSSM site search, PMID 22017966
- STM14_0519: site CAAATCCAAATCACATCC at NC_016856.1:495315-495332, Beta-gal reporter assay, DNA-array expression analysis, Motif-discovery, PSSM site search, PMID 22017966
- STM14_0522: site CAAAAGCGAAGCAGTCTC at NC_016856.1:498117-498134, Beta-gal reporter assay, DNA-array expression analysis, Motif-discovery, PSSM site search, PMID 22017966
- STM14_0523: site AAATTACCAATAATTTCC at NC_016856.1:499175-499192, Beta-gal reporter assay, DNA-array expression analysis, Motif-discovery, PSSM site search, PMID 22017966
- STM14_0682: site CAAATGCAAATAGTTATC at NC_016856.1:644616-644633, Beta-gal reporter assay, DNA-array expression analysis, Motif-discovery, PSSM site search, PMID 22017966
- STM14_1634: site ATAATAATAATCATTGTG at NC_016856.1:1435240-1435257, Beta-gal reporter assay, DNA-array expression analysis, Motif-discovery, PSSM site search, PMID 22017966
- STM14_1752: site GAAAAGCGTACCATTCCC at NC_016856.1:1539387-1539404, Beta-gal reporter assay, DNA-array expression analysis, Motif-discovery, PSSM site search, PMID 22017966
- STM14_2100: site CAAATAGCAATCATATTC at NC_016856.1:1842726-1842743, Beta-gal reporter assay, DNA-array expression analysis, Motif-discovery, PSSM site search, PMID 22017966
- STM14_2116: site ACAATGCTTATCATCACC at NC_016856.1:1857594-1857611, Beta-gal reporter assay, DNA-array expression analysis, Motif-discovery, PSSM site search, PMID 22017966
- STM14_3045: site GAAATTCGAATAAATAAT at NC_016856.1:2648851-2648868, Beta-gal reporter assay, DNA-array expression analysis, Motif-discovery, PSSM site search, PMID 22017966
- STM14_3344: site AGAATGATAATAATTACC at NC_016856.1:2936548-2936565, Beta-gal reporter assay, DNA-array expression analysis, Motif-discovery, PSSM site search, PMID 22017966
- STM14_3348: site CTAATGATAATAATTATC at NC_016856.1:2946091-2946108, Beta-gal reporter assay, DNA-array expression analysis, Motif-discovery, PSSM site search, PMID 22017966
- STM14_3458: site CAAATAAGAATTATTTTC at NC_016856.1:3026508-3026525, Beta-gal reporter assay, DNA-array expression analysis, Motif-discovery, PSSM site search, PMID 22017966
- STM14_3746: site ATAACGCTAAGAATAAAC at NC_016856.1:3280995-3281012, Beta-gal reporter assay, DNA-array expression analysis, Motif-discovery, PSSM site search, PMID 22017966
- STM14_4123: site AAAGCGGCAAACATTATC at NC_016856.1:3601356-3601373, Beta-gal reporter assay, DNA-array expression analysis, Motif-discovery, PSSM site search, PMID 22017966
- STM14_4147: site GTAATCATAACCATTCTC at NC_016856.1:3612012-3612029, Beta-gal reporter assay, DNA-array expression analysis, Motif-discovery, PSSM site search, PMID 22017966
- STM14_4878: site AAAATGATTATCAATGCC at NC_016856.1:4280024-4280041, Beta-gal reporter assay, DNA-array expression analysis, Motif-discovery, PSSM site search, PMID 22017966
